Organism: Homo sapiens (Human)

Sub-pathway: acetyl-CoA from malonyl-CoA
Step 1 of 1: Malonyl-CoA decarboxylase, mitochondrial, gene MLYCD, UniProt O95822, EC 4.1.1.9
  malonyl-CoA + H(+) => acetyl-CoA + CO2 [RHEA:18781] PMID:10417274, PMID:10455107, PMID:15003260, PMID:23482565, PMID:9869665
  Regulation: Malonyl-CoA decarboxylase activity does not require any cofactors or divalent metal ions. Formation of interchain disulfide bonds leads to positive cooperativity between active sites and increases the affinity for malonyl-CoA and the catalytic efficiency (in vitro).
  Location: Cytoplasm. Mitochondrion matrix. Peroxisome. Peroxisome matrix
  Function: Catalyzes the conversion of malonyl-CoA to acetyl-CoA. In the fatty acid biosynthesis MCD selectively removes malonyl-CoA and thus assures that methyl-malonyl-CoA is the only chain elongating substrate for fatty acid synthase and that fatty acids with multiple methyl side chains are produced. In peroxisomes it may be involved in degrading intraperoxisomal malonyl-CoA, which is generated by the peroxisomal beta-oxidation of odd chain-length dicarboxylic fatty acids. Plays a role in the metabolic balance between glucose and lipid oxidation in muscle independent of alterations in insulin signaling. May play a role in controlling the extent of ischemic injury by promoting glucose oxidation.

Pathway: acetyl-CoA biosynthesis (metabolic intermediate biosynthesis) in Homo sapiens (Human).
